# Ecotin (eco, b2209, UniProt P23827)

Organism: Escherichia coli K-12 MG1655
General function: negative regulation of endopeptidase activity
Specific function: General inhibitor of pancreatic serine proteases: inhibits chymotrypsin, trypsin, elastases, factor X, kallikrein as well as a variety of other proteases. The strength of inhibition does not appear to be correlated with a particular protease specificity.

## Gene Ontology
Function: negative regulation of endopeptidase activity; outer membrane-bounded periplasmic space; serine-type endopeptidase inhibitor activity